(3R)-hydroxyoctanoyl-[ACP] = (2E)-octenoyl-[ACP] + H2O
Rhea reaction RHEA:41844

Left side:
- (3R)-hydroxyoctanoyl-[ACP]: GENERIC:9634; reactive part O-(S-3R-hydroxyoctanoylpantetheine-4'-phosphoryl)-L-serine residue (CHEBI:78461)
Right side:
- (2E)-octenoyl-[ACP]: GENERIC:9635; reactive part O-(S-(2E)-octenoylpantetheine-4'-phosphoryl)-L-serine residue (CHEBI:78462)
- H2O [water]: CHEBI:15377; formula H2O, charge 0; SMILES O
Reaction SMILES (left to right): *N[C@@H](COP(=O)([O-])OCC(C)(C)[C@@H](O)C(=O)NCCC(=O)NCCSC(=O)C[C@H](O)CCCCC)C(*)=O>>*N[C@@H](COP(=O)([O-])OCC(C)(C)[C@@H](O)C(=O)NCCC(=O)NCCSC(=O)/C=C/CCCCC)C(*)=O.[H]O[H]
Status: approved, chemically balanced.
Gene Ontology function: GO:0019171 (3R)-hydroxyacyl-[acyl-carrier-protein] dehydratase activity
Cross-references: MetaCyc 4.2.1.59-RXN; KEGG R04537
Specific form of: a (3R)-hydroxyacyl-[ACP] = a (2E)-enoyl-[ACP] + H2O (RHEA:13097)

Enzymes curated in Swiss-Prot (7 proteins, 6 organisms):
- Escherichia coli (strain K12): fabA, 3-hydroxydecanoyl-[acyl-carrier-protein] dehydratase (P0A6Q3; physiological direction left-to-right; experimental; PMID:8910376); fabZ, 3-hydroxyacyl-[acyl-carrier-protein] dehydratase FabZ (P0A6Q6; physiological direction left-to-right; experimental; PMID:8910376)
- Homo sapiens (Human): FASN, Fatty acid synthase (P49327; physiological direction left-to-right; experimental; PMID:7567999, PMID:8962082, PMID:9356448)
- Rattus norvegicus (Rat): Fasn, Fatty acid synthase (P12785; physiological direction left-to-right; experimental; PMID:18096506)
- Bos taurus (Bovine): FASN, Fatty acid synthase (Q71SP7; physiological direction left-to-right; curator inference; PMID:16772574)
- Gallus gallus (Chicken): FASN, Fatty acid synthase (P12276; physiological direction left-to-right; by similarity)
- Mus musculus (Mouse): Fasn, Fatty acid synthase (P19096; physiological direction left-to-right; by similarity)

Literature: PMID:7567999, PMID:17804795, PMID:9356448, PMID:8910376, PMID:8962082, PMID:18096506
